Pathway: UDP-N-acetyl-alpha-D-glucosamine biosynthesis
Organism: Burkholderia cenocepacia (strain HI2424)

Class: Nucleotide-sugar biosynthesis

Sub-pathway: N-acetyl-alpha-D-glucosamine 1-phosphate from alpha-D-glucosamine 6-phosphate (route II)
Step 2 of 2: Bifunctional protein GlmU, gene glmU (Bcen2424_2981), UniProt A0KB52, EC 2.7.7.23, 2.3.1.157
  alpha-D-glucosamine 1-phosphate + acetyl-CoA = N-acetyl-alpha-D-glucosamine 1-phosphate + CoA + H(+) [RHEA:13725]
  N-acetyl-alpha-D-glucosamine 1-phosphate + UTP + H(+) = UDP-N-acetyl-alpha-D-glucosamine + diphosphate [RHEA:13509]
  Cofactors: Mg(2+)
  Location: Cytoplasm
  Evidence for the pathway: by sequence model

Sub-pathway: UDP-N-acetyl-alpha-D-glucosamine from N-acetyl-alpha-D-glucosamine 1-phosphate
Step 1 of 1: Bifunctional protein GlmU, gene glmU (Bcen2424_2981), UniProt A0KB52, EC 2.7.7.23, 2.3.1.157
  alpha-D-glucosamine 1-phosphate + acetyl-CoA = N-acetyl-alpha-D-glucosamine 1-phosphate + CoA + H(+) [RHEA:13725]
  N-acetyl-alpha-D-glucosamine 1-phosphate + UTP + H(+) = UDP-N-acetyl-alpha-D-glucosamine + diphosphate [RHEA:13509]
  Cofactors: Mg(2+)
  Location: Cytoplasm
  Evidence for the pathway: by sequence model
